MNXR136854: hydroxyacyl-coa dehydrogenase (c14:1(c5))

Reaction: cis-3-hydroxytetradec-4-enoyl-coa + NAD(+) = cis-3-oxotetradec-4-enoyl-coa + NADH
Not balanced or not checked.
Compounds:
- cis-3-hydroxytetradec-4-enoyl-coa (MNXM10992; seedM:cpd16613)
- NAD(+) (MNXM8; chebi:57540), C21H26N7O14P2, charge -1, SMILES NC(=O)C1=CC=C[N+]([C@@H]2O[C@H](COP(=O)([O-])OP(=O)([O-])OC[C@H]3O[C@@H](N4C=NC5=C4N=CN=C5N)[C@H](O)[C@@H]3O)[C@@H](O)[C@H]2O)=C1
- cis-3-oxotetradec-4-enoyl-coa (MNXM10998; seedM:cpd16615)
- NADH (MNXM10; chebi:57945), C21H27N7O14P2, charge -2, SMILES NC(=O)C1=CN([C@@H]2O[C@H](COP(=O)([O-])OP(=O)([O-])OC[C@H]3O[C@@H](N4C=NC5=C4N=CN=C5N)[C@H](O)[C@@H]3O)[C@@H](O)[C@H]2O)C=CC1

The same reaction in each source database:
- ModelSEED rxn12268 (hydroxyacyl-coa dehydrogenase (c14:1(c5)); C14:1(C5)-3HYDROXYCOA-DEHYDROGENASE-RXN): NAD + cis-3-hydroxytetradec-4-enoyl-coa = NADH + cis-3-oxotetradec-4-enoyl-coa
